Caption: A) Projection on KEGG metabolic pathways of functions encoded by the MGS126 reconstructed genome (in red) using Ipath tool. Functions of the KEGG global map were depicted underneath. B) Presence of genes predicted to encode enzymes of the butyrate synthesis pathway (thiolase EC 2.3.1.9 (THL); β-hydroxybutyryl-CoA dehydrogenase (BHCD; EC 1.1.1.35); crotonase (CRO; EC 4.2.1.17); butyryl-CoA dehydrogenase (BCD; EC 1.3.99.2); Electron-Transfer Flavoprotein α and β sub-units (ETFα and ETF β; E.C. 1.5.5.1); butyrate kinase (BK; EC 2.7.2.7); butyryl-coA acetyl-coA transferase (ButCoA; EC 2.8.3.8) among the reconstituted Clostridiales MGS. C) Abundance of butyrogenic modules of the human gut microbiota in the IBS cohort at baseline. Mean and standard deviation are represented. Results are presented using Tukey box-and-whisker plots.
Paper: Changes of the human gut microbiome induced by a fermented milk product. Patrick Veiga, et al. Sci Rep. 2014;4:6328. PMC4160712, F3
Pathway figure: Changes of the human gut microbiome induced by a fermented milk product
